Reaction: NADH (MNXM10) + D-allo-2-Heptulose (MNXM1100090) = volemitol (MNXM89030) + NAD(+) (MNXM8)
Not balanced or not checked.
Compounds:
- NADH (MNXM10; chebi:57945), C21H27N7O14P2, charge -2, SMILES NC(=O)C1=CN([C@@H]2O[C@H](COP(=O)([O-])OP(=O)([O-])OC[C@H]3O[C@@H](N4C=NC5=C4N=CN=C5N)[C@H](O)[C@@H]3O)[C@@H](O)[C@H]2O)C=CC1
- D-allo-2-Heptulose (MNXM1100090; sabiorkM:30825)
- volemitol (MNXM89030; chebi:10017), C7H16O7, charge 0, SMILES OC[C@@H](O)[C@@H](O)C(O)[C@H](O)[C@H](O)CO
- NAD(+) (MNXM8; chebi:57540), C21H26N7O14P2, charge -1, SMILES NC(=O)C1=CC=C[N+]([C@@H]2O[C@H](COP(=O)([O-])OP(=O)([O-])OC[C@H]3O[C@@H](N4C=NC5=C4N=CN=C5N)[C@H](O)[C@@H]3O)[C@@H](O)[C@H]2O)=C1

The same reaction in each source database:
- SABIO-RK: NAD+ + Volemitol = NADH + H+ + D-allo-2-Heptulose

Names: L-iditol 2-dehydrogenase
EC numbers: 1.1.1.14 (L-iditol 2-dehydrogenase)
Source identifiers: SABIO-RK 14880
MetaNetX MNXR172687
